EC 1.2.1.8, betaine-aldehyde dehydrogenase (SABIO-RK enzyme)
Other names: betaine-aldehyde:NAD+ oxidoreductase; betaine aldehyde oxidase; BADH; betaine aldehyde dehydrogenase; BetB
Class: Oxidoreductases > Acting on the aldehyde or oxo group of donors > With NAD(+) or NADP(+) as acceptor

Reactions measured:
- NAD+ + H2O + Betaine aldehyde <-> NADH + H+ + Betaine
- H2O + NADP+ + Betaine aldehyde <-> H+ + NADPH + Betaine